Relations of Homo sapiens LRCOL1 in Comparative Toxicogenomics Database, through Pathway Commons

LRCOL1 is affected by Aflatoxin B2 alpha [PMID 30157460]; propofol [PMID 35238236]; silicon dioxide [PMID 25895662].